SLCO2A1, solute carrier organic anion transporter family, member 2A1 (Macaca mulatta)

Lipid-related gene in the LIPID MAPS Proteome Database (LMP014862). Gene ID 717411. UniProt F7F9F8.

Alternate names: solute carrier organic anion transporter family, member 2A1;
Map Location: chromosome:2
GO function: prostaglandin transmembrane transporter activity (IEA)
GO component: membrane (IEA)
Domains: Kazal domain; MFS_dom_general_subst_transpt; Major facilitator superfamily domain; Organic anion transporter polypeptide OATP